Organism: Mus musculus
Source: miRTarBase
Content: experimentally tested microRNA to target interactions; genes are those of the organism named

Weak evidence from HITS-CLIP聽, PMID 24038734 (1):
Tgfbr3

microRNA: hsa-miR-4636
